a CcmG protein with an internal disulfide bridge (cpd48857) in ModelSEED biochemistry

formula C10H13N4O4R4S2, charge 1; SMILES *[NH2+]C1CSSCC(C(*)=O)NC(=O)C(*)NC(=O)C(*)NC1=O

MetaCyc Oxidized-CcmG-Proteins

Formed in:
- a CcmG protein with reduced cysteine residues [outside] + an [oxidized DsbD protein] [inside] <=> a CcmG protein with an internal disulfide bridge [outside] + a [reduced DsbD protein] [inside] (rxn57343)
- a CcmH-CcmG disulfide <=> a CcmG protein with an internal disulfide bridge + a CcmH protein with reduced cysteine residues (rxn57636)
Consumed in:
- Apocytochromes-c + a CcmG protein with an internal disulfide bridge <=> an apo-[c-type cytochrome] with a dislufide bridge + a CcmG protein with reduced cysteine residues (rxn57410)